a cis-delta11-3-oxo-C30:1-[acp] (cpd28443) in ModelSEED biochemistry

formula C44H80N3O10PR2S, charge 0; SMILES *[NH2+][C@@H](COP(=O)([O-])OCC(C)(C)[C@@H](O)C(=O)NCCC(=O)NCCSC(=O)CC(=O)CCCCCCC/C=C\CCCCCCCCCCCCCCCCCC)C(*)=O

Synonyms: cis-delta11-3-oxo-melissoyl-ACPs

MetaCyc cis-delta11-3-oxo-melissoyl-ACPs

Formed in:
- Malonyl-acyl-carrierprotein- + a cis-delta9-C28:1-[acp] <=> CO2 + Holo-ACP-Synthases + a cis-delta11-3-oxo-C30:1-[acp] (rxn26559, EC 2.3.1.41)
- Malonyl-acyl-carrierprotein- + a cis-delta9-C28:1-[acp] <=> CO2 + ACP + a cis-delta11-3-oxo-C30:1-[acp] (rxn47559)
Consumed in:
- NADPH + H+ + a cis-delta11-3-oxo-C30:1-[acp] <=> NADP + a cis-delta11-3-hydroxyC30:1-[acp] (rxn26571, EC 1.1.1.100)